EC 3.6.1.22: NAD+ diphosphatase (BRENDA) (part 1 of 2)
Reaction: NAD(H) + H2O = AMP + NMN(H)
Class: Hydrolases > Acting on acid anhydrides > In phosphorus-containing anhydrides
Synonyms: nicotinamide adenine dinucleotide pyrophosphatase, NADP pyrophosphatase, NAD+ pyrophosphatase, NAD pyrophosphatase, NADH pyrophosphatase, alkaline phosphodiesterase I, NAD+ diphosphatase, NAD diphosphatase, UshA, NadN, NPY1, NudC, msm1946, MSMEG_1946, Nudix hydrolase 19, AtNUDX19, nudx19, NADPH pyrophosphohydrolase, At5g20070
BRENDA pathways: NAD metabolism; purine metabolism
KEGG pathways: Biosynthesis of secondary metabolites; Nicotinate and nicotinamide metabolism; Purine metabolism; Pyrimidine metabolism
MetaCyc pathways: NAD salvage (plants); NAD salvage pathway I (PNC VI cycle); NAD salvage pathway II (PNC IV cycle); NAD salvage pathway III (to nicotinamide riboside); UTP and CTP dephosphorylation I; adenosine nucleotides degradation II

Protein in Escherichia coli: studied in [Frick 1995, Xu 2000]; surE (B1XCS0) [Wang 2014]
Natural substrates and products in Escherichia coli: NADH + H2O => NMNH + AMP (possible function in regulation of NAD+/NADH-ratio) [Frick 1995, Xu 2000]
Substrates and products in Escherichia coli: ADP-glucose + H2O -> ? [Frick 1995]; ADPribose + H2O -> ? [Frick 1995, Xu 2000]; AppA + H2O -> ? [Frick 1995, Xu 2000]; ApppA + H2O -> ? [Frick 1995]; deamino-NAD+ + H2O -> deamino-NMN + AMP [Frick 1995]; deamino-NADH + H2O -> deamino-NMNH + AMP [Frick 1995]; FAD + H2O -> ? [Frick 1995]; NAD+ + H2O => NMN + AMP [Frick 1995, Xu 2000]; NADH + H2O -> AMP + NMNH [Frick 1995, Xu 2000]; NADP+ + H2O -> NMN + adenosine 3',5'-diphosphate [Frick 1995]; NADPH + H2O -> ? [Frick 1995]; P1,P4-bis(5'-adenosyl) tetraphosphate + H2O -> ? [Frick 1995, Xu 2000]; NAD+ + H2O -> AMP + NMN [Wang 2014]; NADH + H2O -> NMNH + AMP [Wang 2014]; NMN + H2O -> nicotinamide riboside + phosphate [Wang 2014]
Metals and ions in Escherichia coli: Co2+ (slight activation) [Frick 1995]; Fe2+ (slight activation) [Frick 1995]; Mg2+ (strong activation) [Frick 1995, Xu 2000]; Mn2+ (strong activation) [Frick 1995, Xu 2000]; Zn2+ (slight activation) [Frick 1995]
Inhibitors (-) in Escherichia coli: NMNH (competitive inhibitor with Ki: 4.2 mM, no inhibition with NMN+) [Frick 1995]
Ki in Escherichia coli: 4.1 mM for NMNH (competitive inhibitor, no inhibiton with NMN+) [Frick 1995]
KM in Escherichia coli: 0.11 mM for NADH (in presence of 20 mM MgCl2, 50 mM Tris-HCl, pH 8.5) [Frick 1995]; 0.29 mM for deamino-NADH (in presence of 20 mM MgCl2, 50 mM Tris-HCl, pH 8.5) [Frick 1995]; 0.67 mM for AppA (in presence of 20 mM MgCl2, 50 mM Tris-HCl, pH 8.5) [Frick 1995]; 1.8 mM for ADP-ribose (in presence of 20 mM MgCl2, 50 mM Tris-HCl, pH 8.5) [Frick 1995]; 2.6 mM for deamino-NAD+ (in presence of 20 mM MgCl2, 50 mM Tris-HCl, pH 8.5) [Frick 1995]; 5.1 mM for NAD+ (in presence of 20 mM MgCl2, 50 mM Tris-HCl, pH 8.5) [Frick 1995]; 0.0053 mM for NAD+ (pH 7.5, 30°C) [Wang 2014]; 0.007 mM for NADH (pH 7.5, 30°C) [Wang 2014]; 0.0111 mM for NMN (pH 7.5, 30°C) [Wang 2014]
kcat in Escherichia coli: 0.001 s-1 for NADH (based on two active sites/dimer) [Frick 1995]; 10 s-1 for NADH (pH 7.5, 30°C) [Wang 2014]; 19.3 s-1 for NAD+ (pH 7.5, 30°C) [Wang 2014]; 1492 s-1 for NMN (pH 7.5, 30°C) [Wang 2014]
kcat/KM in Escherichia coli: 1400 mM-1 s-1 for NADH (pH 7.5, 30°C) [Wang 2014]; 3700 mM-1 s-1 for NAD+ (pH 7.5, 30°C) [Wang 2014]; 135000 mM-1 s-1 for NMN (pH 7.5, 30°C) [Wang 2014]
Function in Escherichia coli: physiological function (deletion of the UshA gene leads to faster cell growth and improves extracellular NAD stability by 3fold under conditions similar to whole-cell biocatalysis) [Wang 2014]
Subunits in Escherichia coli: dimer (homodimer, 2 * 29774 in SDS-PAGE, gel filtration) [Frick 1995]; dimer [Xu 2000]
Molecular weight in Escherichia coli: 29774 Da (homodimer, 2 * 29774 in SDS-PAGE, gel filtration) [Frick 1995]; 60000 Da (gel filtration, Sephadex G-100) [Frick 1995]
pH optimum in Escherichia coli: 8.5 [Frick 1995, Xu 2000]
Purification in Escherichia coli: more than 98% purity [Frick 1995]
Names used in Escherichia coli: UshA [Wang 2014]

Protein in Proteus vulgaris: studied in [Nakajima 1973, Davies 1978]
Natural substrates and products in Proteus vulgaris: NADP+ + H2O -> NMN + adenosine 3',5'-diphosphate (possible function in regulation of NADP-level) [Nakajima 1973]
Substrates and products in Proteus vulgaris: ADP + H2O -> AMP + phosphate [Nakajima 1973]; AMP + H2O -> adenosine + phosphate [Nakajima 1973]; NAD+ + H2O => NMN + AMP [Nakajima 1973, Davies 1978]; NADH + H2O -> AMP + NMNH [Nakajima 1973]; NADP+ + H2O -> NMN + adenosine 3',5'-diphosphate [Nakajima 1973]; NADPH + H2O -> ? [Nakajima 1973]; UDP + H2O -> UMP + phosphate [Nakajima 1973]
Metals and ions in Proteus vulgaris: Co2+ (reactivation of EDTA-treated enzyme) [Nakajima 1973]; Mg2+ (slight activation at concentration of 1.0 mM) [Nakajima 1973]; Mn2+ (slight activation at concentration of 1.0 mM, reactivation of EDTA-treated enzyme) [Nakajima 1973]; Co2+ (necessary for maximum activity) [Davies 1978]; Mg2+ (strong activation at concentration of 0.4 mM) [Davies 1978]; Mn2+ (strong activation at concentration of 0.4 mM) [Davies 1978]; Ni2+ (strong activation at concentration of 0.4 mM) [Davies 1978]
Activators (+) in Proteus vulgaris: Urea (8 M urea, 30 mM Phosphate buffer, pH 7.4, 100% activation) [Davies 1978]
Inhibitors (-) in Proteus vulgaris: 2',5'-ADP (44% inhibition at concentration of 0.133 mM) [Nakajima 1973]; ADP (21% inhibition at concentration of 0.133 mM) [Nakajima 1973]; ATP (22% inhibition at concentration of 0.066 mM) [Nakajima 1973]; Ca2+ (20% inhibition at concentration of 0.33 mM) [Nakajima 1973]; Co2+ (40% inhibition of the purified enzyme at concentration of 0.33 mM, activity in crude extract not affected) [Nakajima 1973]; CoA (85% inhibition at concentration of 0.133 mM) [Nakajima 1973]; CTP (55% inhibition at concentration of 0.066 mM) [Nakajima 1973]; DNA (strong inhibition by denaturated DNA, slight inhibition by native DNA) [Nakajima 1973]; EDTA (87% inhibition, reactivation by Mn2+ or Co2+) [Nakajima 1973]; FAD (35% inhibition at concentration of 0.133 mM) [Nakajima 1973]; GTP (53% inhibition at concentration of 0.066 mM) [Nakajima 1973]; RNA (strong inhibition) [Nakajima 1973]; UDP (32% inhibition at concentration of 0.133 mM) [Nakajima 1973]; UTP (36% inhibition at concentration of 0.066 mM) [Nakajima 1973]; Zn2+ (70% inhibition at concentration of 0.33 mM) [Nakajima 1973]; Al3+ [Davies 1978]; Ba2+ [Davies 1978]; Cr2+ [Davies 1978]; Fe2+ [Davies 1978]; Sn2+ [Davies 1978]
KM in Proteus vulgaris: 0.025 mM for NADP+ (Tris-HCl, pH 7.0) [Nakajima 1973]
Specific activity in Proteus vulgaris: 0.0008 µmol/min/mg (crude extract) [Nakajima 1973]; 0.78 µmol/min/mg (purified enzyme with 1 mM MnCl2) [Nakajima 1973]
pH optimum in Proteus vulgaris: 7 [Nakajima 1973]
Thermal stability in Proteus vulgaris: 73 °C (2 min causes activation) [Davies 1978]; 98 °C (few min at 98°C causes loss of activity, 30 s causes activation) [Davies 1978]
Storage in Proteus vulgaris: 18°C, 50 mM phosphate buffer, pH 7.0, 1 h, 70% loss of activity [Davies 1978]; 4°C, 50 mM phosphate buffer, pH 7.0, overnight, 70% loss of activity [Davies 1978]

Protein in Saccharomyces cerevisiae: studied in [Xu 2000]; NPY1 (P53164) [AbdelRaheim 2001]
Natural substrates and products in Saccharomyces cerevisiae: NADH + H2O => NMNH + AMP (possible function in regulation of NAD+/NADH-ratio) [Xu 2000]; enzyme may work in the regulation of nicotinamide coenzyme concentration in the peroxisome [AbdelRaheim 2001]
Substrates and products in Saccharomyces cerevisiae: ADPribose + H2O -> ? [Xu 2000]; AppA + H2O -> ? [Xu 2000]; NAD+ + H2O => NMN + AMP [Xu 2000]; NADH + H2O -> AMP + NMNH [Xu 2000]; P1,P4-bis(5'-adenosyl) tetraphosphate + H2O -> ? [Xu 2000]; ADP-ribose + H2O -> ? [AbdelRaheim 2001]; diadenosine diphosphate + H2O -> ? [AbdelRaheim 2001]; NAD+ + H2O -> NMN + AMP [AbdelRaheim 2001]; NADH + H2O -> NMNH + AMP [AbdelRaheim 2001]; NADP+ + H2O -> ? + AMP [AbdelRaheim 2001]; NADPH + H2O -> NMNH + AMP [AbdelRaheim 2001]
Metals and ions in Saccharomyces cerevisiae: Mg2+ (strong activation) [Xu 2000]; Mn2+ (strong activation) [Xu 2000]
Inhibitors (-) in Saccharomyces cerevisiae: Ca2+ (in presence of Mg2+ complete inhibition) [Xu 2000]; Zn2+ (in presence of Mg2+ complete inhibition) [Xu 2000]
KM in Saccharomyces cerevisiae: 1.6 mM for NADH (50 mM Tris-HCl, pH 7.5, 5 mM MgCl2) [Xu 2000]; 6.6 mM for NAD+ (50 mM Tris-HCl, pH 7.5, 5 mM MgCl2) [Xu 2000]; 0.17 mM for NADH (pH 7.7, 37°C) [AbdelRaheim 2001]; 0.5 mM for NAD+ (pH 7.7, 37°C) [AbdelRaheim 2001]; 1.3 mM for ADP-ribose (pH 7.7, 37°C) [AbdelRaheim 2001]
kcat in Saccharomyces cerevisiae: 0.000167 s-1 for NAD+ [Xu 2000]; 0.0025 s-1 for NADH [Xu 2000]
Localisation in Saccharomyces cerevisiae: peroxisome [AbdelRaheim 2001]
Post-translational modification in Saccharomyces cerevisiae: proteolytic modification (protein has a potential peroxisomal targeting signal) [AbdelRaheim 2001]
Subunits in Saccharomyces cerevisiae: dimer (homodimer, 2 * 43500) [Xu 2000]
Molecular weight in Saccharomyces cerevisiae: 43500 Da (homodimer, 2 * 43500) [Xu 2000]; 87000 Da (two subunits of 43500 Da found) [Xu 2000]
pH optimum in Saccharomyces cerevisiae: 7.5 [Xu 2000]
Cloning in Saccharomyces cerevisiae: expressed in Escherichia coli [Xu 2000]
Purification in Saccharomyces cerevisiae: purification of gene product from Escherichia coli [Xu 2000]
Names used in Saccharomyces cerevisiae: NPY1 [AbdelRaheim 2001]

Protein in Mycobacterium tuberculosis variant bovis: nudC (C1AGW8) [Wang 2011]
Substrates and products in Mycobacterium tuberculosis variant bovis: ethionamide-NAD+ + H2O -> ethionamide-NMNH + AMP [Wang 2011]; isoniazid-NAD+ + H2O -> isoniazid-NMNH + AMP [Wang 2011]; NAD+ + H2O -> NMN + AMP (weak substrate) [Wang 2011]; NADH + H2O -> NMNH + AMP (highest activity with NADH) [Wang 2011]
Metals and ions in Mycobacterium tuberculosis variant bovis: Fe2+ (the enzyme shows some activity on NADH in the presence of Fe2+) [Wang 2011]; Mg2+ (Mg2+ has highest stimulating effect) [Wang 2011]
Inhibitors (-) in Mycobacterium tuberculosis variant bovis: Ca2+ (no activity in the presence of Ca2+) [Wang 2011]; Cu2+ (no activity in the presence of Cu2+) [Wang 2011]; Fe3+ (no activity in the presence of Fe3+) [Wang 2011]; Zn2+ (no activity in the presence of Zn2+) [Wang 2011]
Function in Mycobacterium tuberculosis variant bovis: malfunction (deletion of the NADH pyrophosphatase gene nudC results in increased susceptibility to isoniazid and ethionamide) [Wang 2011]; physiological function (NADH pyrophosphatase NudC plays an important role in the inactivation of isoniazid and ethionamide) [Wang 2011]
Variants in Mycobacterium tuberculosis variant bovis: P237Q (the mutation prevents dimer formation, and results in a loss of enzymatic activity) [Wang 2011]
Subunits in Mycobacterium tuberculosis variant bovis: homodimer (2 * 40000, SDS-PAGE) [Wang 2011]
Molecular weight in Mycobacterium tuberculosis variant bovis: 40000 Da (2 * 40000, SDS-PAGE) [Wang 2011]; 80000 Da (gel filtration) [Wang 2011]
pH optimum in Mycobacterium tuberculosis variant bovis: 8 (enzyme activity rapidly decreases below pH 7.5) [Wang 2011]
Temperature optimum in Mycobacterium tuberculosis variant bovis: 40 °C [Wang 2011]
Temperature range in Mycobacterium tuberculosis variant bovis: 35-45 °C (enzyme activity rapidly decreases below 35°C or above 45°C) [Wang 2011]
Cloning in Mycobacterium tuberculosis variant bovis: expressed in Escherichia coli BL21 (DE3) cells and in Mycobacterium smegmatis strain mc2155 [Wang 2011]
Purification in Mycobacterium tuberculosis variant bovis: nickel affinity column chromatography and Superdex 200 gel filtration [Wang 2011]
Names used in Mycobacterium tuberculosis variant bovis: NADH pyrophosphatase [Wang 2011]; NudC [Wang 2011]

Protein in Caenorhabditis elegans: studied in [Xu 2000]
Natural substrates and products in Caenorhabditis elegans: NADH + H2O => NMNH + AMP (possible function in regulation of NAD+/NADH-ratio) [Xu 2000]
Substrates and products in Caenorhabditis elegans: ADPribose + H2O -> ? [Xu 2000]; AppA + H2O -> ? [Xu 2000]; dATP + H2O -> ? [Xu 2000]; NAD+ + H2O => NMN + AMP [Xu 2000]; NADH + H2O -> AMP + NMNH [Xu 2000]; P1,P4-bis(5'-adenosyl) tetraphosphate + H2O -> ? [Xu 2000]
Metals and ions in Caenorhabditis elegans: Mg2+ (strong activation) [Xu 2000]; Mn2+ (strong activation) [Xu 2000]
Inhibitors (-) in Caenorhabditis elegans: Ca2+ (in presence of Mg2+ complete inhibition) [Xu 2000]; Zn2+ (in presence of Mg2+ complete inhibition) [Xu 2000]
KM in Caenorhabditis elegans: 1.4 mM for NADH (50 mM Tris-HCl, pH 8.5, 5 mM MgCl2) [Xu 2000]; 6.6 mM for NAD+ (50 mM Tris-HCl, pH 8.5, 5 mM MgCl2) [Xu 2000]
kcat in Caenorhabditis elegans: 0.000167 s-1 for NAD+ [Xu 2000]; 0.00117 s-1 for NADH [Xu 2000]
Subunits in Caenorhabditis elegans: dimer (homodimer, 2 * 39100) [Xu 2000]
Molecular weight in Caenorhabditis elegans: 39100 Da (homodimer, 2 * 39100) [Xu 2000]; 78200 Da (two subunits of 39100 Da found) [Xu 2000]
pH optimum in Caenorhabditis elegans: 8.5 [Xu 2000]
Cloning in Caenorhabditis elegans: expressed in Escherichia coli [Xu 2000]
Purification in Caenorhabditis elegans: purification of gene product from Escherichia coli [Xu 2000]

Protein in Arabidopsis thaliana: NUDT19 (Q94A82) [Maruta 2016]
Natural substrates and products in Arabidopsis thaliana: AtNUDX19 catalyzes the hydrolysis of NADPH, but not NADH, in vivo [Maruta 2016]; NADP+ + H2O -> NMN + adenosine 3',5'-diphosphate [Maruta 2016]; NADPH + H2O -> ? [Maruta 2016]
Substrates and products in Arabidopsis thaliana: NAD+ + H2O -> NMN + AMP [Maruta 2016]; NADH + H2O -> NMNH + AMP [Maruta 2016]
Function in Arabidopsis thaliana: evolution (structure and phylogenetic tree of AtNUDX19-type (SQPWP) enzymes, structure of subgroup I (including AtNUDX19) and II) [Maruta 2016]; malfunction (nudx19 mutants accumulate salicylic acid and show high sensitivity to the hormone. Physiological role of AtNUDX19 using its loss-of-function mutants. NADPH levels are increased in nudx19 mutants under both normal and high light conditions, while NADP+ and NAD+ levels are decreased. Despite the high redox states of NADP(H), nudx19 mutants exhibit high tolerance to moderate light- or methylviologen-induced photooxidative stresses. The tolerance of nudx19 mutants to photooxidative stress is due to an enhancement in photosynthesis, increase in antioxidant capacity, and/or modulation of the expression of defense genes through changes in the levels and redox states of NAD(P), phenotypes, overview. AtNUDX19 acts as a negative regulator of SA synthesis. In contrast, KO- and KD-nudx19 plants are slightly insensitive to jasmonic acid methyl (MeJA) and abscisic acid (ABA). This might be explained by the fact that SA acts as an antagonist of these hormones. The expression of AtNUDX19 is also responsive to treatments with these hormones) [Maruta 2016]; physiological function (Arabidopsis Nudix hydrolase, AtNUDX19, has NADPH hydrolytic activity in vitro and is a regulator of the NADPH status. Role of ANUDX19 in regulation of the salicylic acid response in a negative manner. ANUDX19 acts as an NADPH diphosphohydrolase to modulate cellular levels and redox states of pyridine nucleotides and fine-tunes photooxidative stress response through the regulation of photosynthesis, antioxidant system, /and possibly hormonal signaling. The redox states of NADP(H) are crucial for regulating both ROS production and scavenging in chloroplasts. AtNUDX19 regulates NADPH levels and activity of enzymes involved in the NADPH production in Arabidopsis thaliana leaves and roots. AtNUDX19 catalyzes the hydrolysis of NADPH, but not NADH, in vivo and has significant impacts on the cellular levels and redox states of pyridine nucleotides) [Maruta 2016]
Localisation in Arabidopsis thaliana: chloroplast [Maruta 2016]; AtNUDX19 is targeted to both chloroplasts and peroxisomes [Maruta 2016]; peroxisome [Maruta 2016]
Source tissue in Arabidopsis thaliana: leaf [Maruta 2016]; root [Maruta 2016]
Variants in Arabidopsis thaliana: construction of AtNUDX19 mutants, Arabidopsis lines SALK_115339 and SALK_135053 containing a T-DNA insert in the AtNUDX19 gene, physiological function analysis. Neither transcript nor protein of AtNUDX19 is detected in the homozygous SALK_135053 line, and very low levels of the AtNUDX19 transcript and protein are observed in the homozygous SALK_115339 line. Thus, the SALK_135053 and SALK_115339 lines are knockout (KO-nudx19) and knockdown (KD-nudx19) mutants of this gene, respectively. The growth of the mutants is similar to that of wild-type plants under normal growth conditions. The ratio of NADPH to total NADP(H) in KD- and KO-nudx19 plants is approximately 2fold higher than that in wild type under both conditions. The lack of AtNUDX19 had no impact on NADH levels. Under normal light intensity, there is also no difference in NAD+ levels between wild-type and mutant plants. Although NAD+ levels are increased in response to high light in wild type, this increase is almost completely inhibits in the nudx19 mutants, which increases the ratio of NADH to total NAD(H). Tolerance of nudx19 mutants to photooxidative stress, phenotypes. The tolerance of nudx19 mutants to photooxidative stress is due to an enhancement in photosynthesis, increase in antioxidant capacity, and/or modulation of the expression of defense genes through changes in the levels and redox states of NAD(P). Effects of AtNUDX19-disruption on nuclear gene expression, overview [Maruta 2016]
Subunits in Arabidopsis thaliana: AtNUDX19 has the NUDIX, NUDIX-like, and zf-NADH-PPase domains, and the Nudix and SQPWPFPxS motifs, structure of AtNUDX19-type (SQPWP) enzymes, structure of subgroup I (including AtNUDX19) and II [Maruta 2016]
Cloning in Arabidopsis thaliana: gene NUDX19, sequence comparisons and phylogenetic analysis [Maruta 2016]
Names used in Arabidopsis thaliana: At5g20070 (locus name) [Maruta 2016]; AtNUDX19 [Maruta 2016]; NADPH pyrophosphohydrolase [Maruta 2016]; Nudix hydrolase 19 [Maruta 2016]; nudx19 [Maruta 2016]

Protein in Mycobacterium tuberculosis: nudC (P9WIX5) [Wang 2011]
Substrates and products in Mycobacterium tuberculosis: NAD+ + H2O -> NMN + AMP (weak substrate) [Wang 2011]; NADH + H2O -> NMNH + AMP (highest activity with NADH) [Wang 2011]
Metals and ions in Mycobacterium tuberculosis: Mn2+ (Mn2+ has highest stimulating effect) [Wang 2011]
Inhibitors (-) in Mycobacterium tuberculosis: Ca2+ (no activity in the presence of Ca2+) [Wang 2011]; Cu2+ (no activity in the presence of Cu2+) [Wang 2011]; Fe2+ (no activity in the presence of Fe2+) [Wang 2011]; Fe3+ (no activity in the presence of Fe3+) [Wang 2011]; Mg2+ (no activity in the presence of Mg2+) [Wang 2011]; Zn2+ (no activity in the presence of Zn2+) [Wang 2011]
Variants in Mycobacterium tuberculosis: P237Q (the mutation prevents dimer formation, and results in a loss of enzymatic activity) [Wang 2011]
Subunits in Mycobacterium tuberculosis: monomer (1 * 50000, SDS-PAGE) [Wang 2011]; monomer (1 * 51000, purified recombinant NudC (fused with Trx tag), calculated from amino acid sequence) [Wang 2011]
Molecular weight in Mycobacterium tuberculosis: 50000 Da (gel filtration) [Wang 2011]; 51000 Da (1 * 51000, purified recombinant NudC (fused with Trx tag), calculated from amino acid sequence) [Wang 2011]
Cloning in Mycobacterium tuberculosis: expressed in Escherichia coli BL21 (DE3) cells [Wang 2011]
Purification in Mycobacterium tuberculosis: nickel affinity column chromatography and Superdex 200 gel filtration [Wang 2011]
Names used in Mycobacterium tuberculosis: NADH pyrophosphatase [Wang 2011]; NudC [Wang 2011]

Protein in Aedes aegypti: larval [Anderson 1966]
Natural substrates and products in Aedes aegypti: NAD+ + H2O => NMN + AMP [Anderson 1966]
Substrates and products in Aedes aegypti: acetylpyridine adenine dinucleotide + H2O -> ? [Anderson 1966]; NADP+ + H2O -> NMN + adenosine 3',5'-diphosphate [Anderson 1966]; thio-NAD+ + H2O -> ? [Anderson 1966]; thio-NADP+ + H2O -> ? [Anderson 1966]
Inhibitors (-) in Aedes aegypti: 3-acetylpyridine (20% inhibition at conentration of 0.1 M) [Anderson 1966]
pH optimum in Aedes aegypti: 8.8 [Anderson 1966]
pH range in Aedes aegypti: 7.5-9.5 (40% of maximum activity at pH 7.5, 60% of maximum activity at pH 9.5) [Anderson 1966]
Temperature optimum in Aedes aegypti: 50 °C (range 20-65°C in 5°C steps) [Anderson 1966]
Thermal stability in Aedes aegypti: 100 °C (2 min at 100°C causes complete loss of activity) [Anderson 1966]
Storage in Aedes aegypti: -20°C, storage of homogenates for several weeks, no loss of activity [Anderson 1966]; 37°C, 0.1 M Tris, pH 8.75, 150 min, no loss of activity [Anderson 1966]

Protein in Rattus norvegicus: studied in [Hagen 1997, Bortell 2001]
Natural substrates and products in Rattus norvegicus: NAD+ + H2O => NMN + AMP [Hagen 1997]; enzyme may serve a regulatory role in modifying the inhibitory effect of ecto-NAD on T-cell activation [Bortell 2001]
Localisation in Rattus norvegicus: cell surface [Bortell 2001]
Source tissue in Rattus norvegicus: renal cortex [Hagen 1997]; spleen [Hagen 1997]; T-lymphocyte [Bortell 2001]
Molecular weight in Rattus norvegicus: 105000 Da (SDS-PAGE) [Hagen 1997]
Renaturation in Rattus norvegicus: 0.5% lauryldimethylamine oxide or 1% Triton X-100, 30 min after SDS-PAGE [Hagen 1997]
Application in Rattus norvegicus: medicine (enzyme may serve a regulatory role in modifying the inhibitory effect of ecto-NAD on T-cell activation) [Bortell 2001]

Protein in Mycolicibacterium smegmatis: MSMEG_1946 (A0QTS4) [Elitas 2017]
Function in Mycolicibacterium smegmatis: malfunction (the msm1946-NADH pyrophosphatase mutant shows increased killing rate during exposure to isozianide and ethionamide (INH and ETH) as compared to wild-type. The msm1946::Tn transposon mutant grows indistinguishably from wild-type bacteria in standard 7H9 liquid medium. The ability of the mutant cells to form colonies on standard LB solid medium is also indistinguishable from wild-type cells. The impact of msm1946 disruption on drug-mediated killing is found to be specific to INH and ETH. Elevated levels of NADH in the msm1946::Tn mutant can contribute to enhanced formation of the INH-NAD adduct) [Elitas 2017]; insights on isoniazid killing mechanism by microfluidics and automated time-lapse microscopy single-cell analysis, overview [Elitas 2017]; physiological function (mycobacterial NADH diphosphatase isoforms play an important role for the mechanism of isoniazid (INH) and ethionamide activation. INH has been one of the most effective and widely used antitubercular drugs, it is a pro-drug that is oxidatively activated in vivo by the katG-encoded mycobacterial catalase-peroxidase to generate covalently modified INH-NAD adduct. INH-NAD adduct inhibits InhA, an enoyl reductase that is a member of the type II dissociated fatty acid biosynthesis pathway. INH interferes with the biosynthesis of mycolic acids, the very long chain fatty acid components of the mycobacterial cell wall) [Elitas 2017]
Variants in Mycolicibacterium smegmatis: construction of the Mycobacterium smegmatis msm1946::Tn transposon mutant, single-cell analysis for isoniazid-treated mutant msm1946-NADH pyrophosphatase using microfluidics and automated time-lapse microscopy [Elitas 2017]
Names used in Mycolicibacterium smegmatis: msm1946 [Elitas 2017]; MSMEG_1946 [Elitas 2017]; NADH pyrophosphatase [Elitas 2017]; NudC [Elitas 2017]

Protein in Nicotiana tabacum: callus [Wagner 1986a, Wagner 1986b]
Natural substrates and products in Nicotiana tabacum: NAD+ + H2O => NMN + AMP (enzyme of the pyridine-nucleotide cycle, involved in nicotine production) [Wagner 1986a, Wagner 1986b]
Substrates and products in Nicotiana tabacum: NAD+ + H2O => NMN + AMP [Wagner 1986a, Wagner 1986b]; thymidine 5'-p-nitrophenylphosphate + H2O -> thymidine + 4-nitrophenyl phosphate [Wagner 1986a]
KM in Nicotiana tabacum: 0.01 mM for NAD+ (100 mM MOPS-NaOH, pH 7.4, 5 mM MgCl2, 10 mM dithioerythritol, 0.1 mM EDTA) [Wagner 1986a]
Specific activity in Nicotiana tabacum: 0.17 µmol/min/mg (partially purified enzyme) [Wagner 1986a]
Source tissue in Nicotiana tabacum: root (callus) [Wagner 1986a, Wagner 1986b]
Storage in Nicotiana tabacum: 4°C, 100 mM MOPS-NaOH, pH 7.4, 5 mM MgCl2, 10 mM dithioerythritol, 0.1 mM EDTA, 5h, no loss of activity [Wagner 1986a]

Protein in Salmonella enterica subsp. enterica serovar Typhimurium: studied in [Foster 1981, Falconer 1984]
Natural substrates and products in Salmonella enterica subsp. enterica serovar Typhimurium: NAD+ + H2O => NMN + AMP (possible function in NAD transport) [Falconer 1984]
Substrates and products in Salmonella enterica subsp. enterica serovar Typhimurium: NAD+ + H2O => NMN + AMP [Foster 1981, Falconer 1984]
Specific activity in Salmonella enterica subsp. enterica serovar Typhimurium: 0.29 µmol/min/mg (activity of inner membrane fraction) [Falconer 1984]
Localisation in Salmonella enterica subsp. enterica serovar Typhimurium: inner membrane (more than 95% of membrane bound activity located at inner membrane) [Falconer 1984]
Molecular weight in Salmonella enterica subsp. enterica serovar Typhimurium: 120000 Da (gel filtration, Sephadex G-150) [Foster 1981]
Purification in Salmonella enterica subsp. enterica serovar Typhimurium: membrane extraction [Falconer 1984]

Protein in Haemophilus influenzae: type b, strain Eagan [Schmidt-Brauns 2001]
Natural substrates and products in Haemophilus influenzae: involved in NAD uptake and processing to nicotinamide riboside [Schmidt-Brauns 2001]
Source tissue in Haemophilus influenzae: serum (of infected rats and humans) [Schmidt-Brauns 2001]
Names used in Haemophilus influenzae: NadN [Schmidt-Brauns 2001]

Protein in Solanum tuberosum: potato [Jeck 1974, Berghaeuser 1981]
Substrates and products in Solanum tuberosum: NAD+ + H2O => NMN + AMP [Jeck 1974, Berghaeuser 1981]
Application in Solanum tuberosum: synthesis (preparation of NMN) [Jeck 1974, Berghaeuser 1981]

Protein in Arabidopsis sp.: studied in [Jambunathan 2006]
Natural substrates and products in Arabidopsis sp.: NAD+ + H2O -> AMP + NMN (GFG1 transcript levels are rapidly and transiently induced during both biotic stresses imposed by avirulent pathogens and abiotic stresses like ozone and osmoticum.T-DNA knock out plants of GFG1 gene, gfg1-1, exhibit pleiotropic phenotypes such as reduced size, increased levels of reactive oxygen species and NADH, microscopic cell death, constitutive expression of pathogenesis-related genes and enhanced resistance to bacterial pathogens) [Jambunathan 2006]
Names used in Arabidopsis sp.: NADH pyrophosphatase (growth factor gene 1 (GFG1, At4g12720) encodes a nudix hydrolase, that is an NADH pyrophosphatase and ADP-ribose pyrophosphatase) [Jambunathan 2006]

Protein in Mycobacterium tuberculosis H37Rv: nudC (P9WIX5) [Wang 2011]
Substrates and products in Mycobacterium tuberculosis H37Rv: NAD+ + H2O -> NMN + AMP (weak substrate) [Wang 2011]; NADH + H2O -> NMNH + AMP (highest activity with NADH) [Wang 2011]

Names used in unnamed organism: nicotinamide adenine dinucleotide pyrophosphatase [Foster 1981, Anderson 1966]; alkaline phosphodiesterase I [Hagen 1997]

References:
[Wagner 1986a] Wagner, R.; Feth, F.; Wagner, K.G. The pyridine-nucleotide cycle in tobacco. Enzyme activities for the recycling of NAD (1986), Planta, 167, 226-232.
[Wagner 1986b] Wagner, R.; Feth, F.; Wagner, K.G. Regulation in tobacco callus of enzyme activities of the nicotine pathway II. The pyridine-nucleotide cycle (1986), Planta, 168, 408-413.
[Foster 1981] Foster, J.W. Pyridine nucleotide cycle of Salmonella typhimurium: in vitro demonstration of nicotinamide adenine dinucleotide glycohydrolase, nicotinamide mononucleotide glycohydrolase, and nicotinamide adenine dinucleotide pyrophosphatase activities (1981), J. Bacteriol., 145, 1002-1009.
[Anderson 1966] Anderson, B.M.; Lang, C.A. Nicotinamide-adenin dinucleotide pyrophosphatase in the growing and aging mosquito (1966), Biochem. J., 101, 392-396.
[Nakajima 1973] Nakajima, Y.; Fukunaga, N.; Sasaki, S.; Usami, S. Purification and properties of NADP pyrophosphatase from Proteus vulgaris (1973), Biochim. Biophys. Acta, 293, 242-255.
[Jeck 1974] Jeck, R.; Heik, P.; Woenckhaus, C. Simple methods of preparing nicotinamide mononucleotide (1974), FEBS Lett., 42, 161-164.
[Davies 1978] Davies, R.; King, H.K. An enzyme degrading reduced nicotinamide-adenine dinucleotide in Proteus vulgaris (1978), Biochem. J., 175, 669-674.
[Berghaeuser 1981] Berghaeuser, J.; Jeck, R.; Pfeiffer, M. A simple preparation of an enzyme reactor producing nicotinamidemononucleotide (1981), Biotechnol. Lett., 3, 339-344.
[Falconer 1984] Falconer, D.F.; Spector, M.P.; Foster, J.W. Membrane association of NAD pyrophosphatase in Salmonella typhimurium (1984), Curr. Microbiol., 10, 237-242.
[Frick 1995] Frick, D.N.; Bessman, M.J. Cloning, purification, and properties of a novel NADH pyrophosphatase (1995), J. Biol. Chem., 270, 1529-1534.
[Hagen 1997] Hagen, T.; Ziegler, M. Detection and identification of NAD-catabolizing activities in rat tissue homogenates (1997), Biochim. Biophys. Acta, 1340, 7-12.
[Xu 2000] Xu, W.; Dunn, C.A.; Bessman, M.J. Cloning and characterization of the NADH pyrophospatases from Caenorhabditis elegans and Saccharomyces cerevisiae, members of a nudix hydrolase subfamily (2000), Biochem. Biophys. Res. Commun., 273, 753-758.
[AbdelRaheim 2001] AbdelRaheim, S.R.; Cartwright, J.L.; Gasmi, L.; McLennan, A.G. The NADH diphosphatase encoded by the Saccharomyces cerevisiae NPY1 nudix hydrolase gene is located in peroxisomes (2001), Arch. Biochem. Biophys., 388, 18-24.
[Schmidt-Brauns 2001] Schmidt-Brauns, J.; Herbert, M.; Kemmer, G.; Kraiss, A.; Schlor, S.; Reidl, J. Is a NAD pyrophosphatase activity necessary for Haemophilus influenzae type b multiplication in the blood stream? (2001), Int. J. Med. Microbiol., 291, 219-225.
[Bortell 2001] Bortell, R.; Moss, J.; McKenna, R.C.; Rigby, M.R.; Niedzwiecki, D.; Stevens, L.A.; Patton, W.A.; Mordes, J.P.; Greiner, D.L.; Rossini, A.A. Nicotinamide adenine dinucleotide (NAD) and its metabolites inhibit T lymphocyte proliferation: role of cell surface NAD glycohydrolase and pyrophosphatase activities (2001), J. Immunol., 167, 2049-2059.
[Jambunathan 2006] Jambunathan, N.; Mahalingam, R. Analysis of Arabidopsis growth factor gene 1 (GFG1) encoding a nudix hydrolase during oxidative signaling (2006), Planta, 224, 1-11.
[Wang 2011] Wang, X.D.; Gu, J.; Wang, T.; Bi, L.J.; Zhang, Z.P.; Cui, Z.Q.; Wei, H.P.; Deng, J.Y.; Zhang, X.E. Comparative analysis of mycobacterial NADH pyrophosphatase isoforms reveals a novel mechanism for isoniazid and ethionamide inactivation (2011), Mol. Microbiol., 82, 1375-1391.
[Wang 2014] Wang, L.; Zhou, Y.J.; Ji, D.; Lin, X.; Liu, Y.; Zhang, Y.; Liu, W.; Zhao, Z.K. Identification of UshA as a major enzyme for NAD degradation in Escherichia coli (2014), Enzyme Microb. Technol., 58-59, 75-79.
[Maruta 2016] Maruta, T.; Ogawa, T.; Tsujimura, M.; Ikemoto, K.; Yoshida, T.; Takahashi, H.; Yoshimura, K.; Shigeoka, S. Loss-of-function of an Arabidopsis NADPH pyrophosphohydrolase, AtNUDX19, impacts on the pyridine nucleotides status and confers photooxidative stress tolerance (2016), Sci. Rep., 6, 37432 .
[Elitas 2017] Elitas, M. Isoniazid killing of Mycobacterium smegmatis NADH pyrophosphatase mutant at single-cell level using microfluidics and time-lapse microscopy (2017), Sci. Rep., 7, 10770 .